GPR45
Organism: Homo sapiens
Protein name: Probable G protein-coupled receptor 45

Ligands in cell-cell communication lists:
- (-)-Morphine: listed by MetaLinksDB; metabolite binding; score 382
- 2-Arachidonyl Glycerol ether: listed by MetaLinksDB; metabolite binding; score 205
- ADCYAP1 (Pituitary adenylate cyclase-activating polypeptide): listed by NicheNet v1; predicted
- ADM (Pro-adrenomedullin): listed by NicheNet v1; predicted
- ADM2 (Protein ADM2): listed by NicheNet v1; predicted
- AVP (Vasopressin-neurophysin 2-copeptin): listed by NicheNet v1; predicted
- Acetaldehyde: listed by MetaLinksDB; metabolite binding; score 322
- Adenosine: listed by MetaLinksDB; metabolite binding; score 237
- Alfentanil: listed by MetaLinksDB; metabolite binding; score 273
- Amitriptyline: listed by MetaLinksDB; metabolite binding; score 286
- Amoxapine: listed by MetaLinksDB; metabolite binding; score 214
- Amphetamine: listed by MetaLinksDB; metabolite binding; score 275
- Anandamide: listed by MetaLinksDB; metabolite binding; score 211
- CALCA (Calcitonin gene-related peptide 1): listed by NicheNet v1; predicted
- CALCB (Calcitonin gene-related peptide 2): listed by NicheNet v1; predicted
- CGA (Glycoprotein hormones alpha chain): listed by NicheNet v1; predicted
- CRH (Corticotropin-releasing hormone): listed by NicheNet v1; predicted
- Carvedilol: listed by MetaLinksDB; metabolite binding; score 274
- Chlorpromazine: listed by MetaLinksDB; metabolite binding; score 267
- Ciprofloxacin: listed by MetaLinksDB; metabolite binding; score 282
- Clenbuterol: listed by MetaLinksDB; metabolite binding; score 276
- Cyclohexylamine: listed by MetaLinksDB; metabolite binding; score 307
- D-Mannose: listed by MetaLinksDB; metabolite binding; score 322
- Desipramine: listed by MetaLinksDB; metabolite binding; score 280
- Dopamine: listed by MetaLinksDB; metabolite binding; score 334
- FSHB (Follitropin subunit beta): listed by NicheNet v1; predicted
- GCG (Pro-glucagon): listed by NicheNet v1; predicted
- GHRH (Somatoliberin): listed by NicheNet v1; predicted
- GIP (Gastric inhibitory polypeptide): listed by NicheNet v1; predicted
- Glycine: listed by MetaLinksDB; metabolite binding; score 283
- Histamine: listed by MetaLinksDB; metabolite binding; score 374; metabolite activation
- IAPP (Islet amyloid polypeptide): listed by NicheNet v1; predicted
- INSL3 (Insulin-like 3): listed by NicheNet v1; predicted
- LHB (Lutropin subunit beta): listed by NicheNet v1; predicted
- Norepinephrine: listed by MetaLinksDB; metabolite binding; score 249
- Nortriptyline: listed by MetaLinksDB; metabolite binding; score 286
- Oxymetazoline: listed by MetaLinksDB; metabolite binding; score 270
- PA(16:0/16:0): listed by MetaLinksDB; metabolite binding; score 322
- PE(16:0/16:0): listed by MetaLinksDB; metabolite binding; score 322
- POMC (Pro-opiomelanocortin): listed by NicheNet v1; predicted
- PTH (Parathyroid hormone): listed by NicheNet v1; predicted
- PTHLH (Parathyroid hormone-related protein): listed by NicheNet v1; predicted
- Palmitic acid: listed by MetaLinksDB; metabolite binding; score 467; metabolite activation
- Polyoxyethylene 40 monostearate: listed by MetaLinksDB; metabolite binding; score 287
- Prazosin: listed by MetaLinksDB; metabolite binding; score 366
- Prostaglandin E1: listed by MetaLinksDB; metabolite binding; score 271
- Prostaglandin E2: listed by MetaLinksDB; metabolite binding; score 309
- RLN1 (Prorelaxin H1): listed by NicheNet v1; predicted
- RLN2 (Prorelaxin H2): listed by NicheNet v1; predicted
- RLN3 (Relaxin-3): listed by NicheNet v1; predicted
- Retinal: listed by MetaLinksDB; metabolite binding; score 322
- SCT (Secretin): listed by NicheNet v1; predicted
- Serotonin: listed by MetaLinksDB; metabolite binding; score 310
- TSHB (Thyrotropin subunit beta): listed by NicheNet v1; predicted
- Tamsulosin: listed by MetaLinksDB; metabolite binding; score 325
- Thioproperazine: listed by MetaLinksDB; metabolite binding; score 275
- Thymidine: listed by MetaLinksDB; metabolite binding; score 205
- Trazodone: listed by MetaLinksDB; metabolite binding; score 209
- Trehalose: listed by MetaLinksDB; metabolite binding; score 322
- VIP (VIP peptides): listed by NicheNet v1; predicted
- Valsartan: listed by MetaLinksDB; metabolite binding; score 417; metabolite activation
- beta-Ionone: listed by MetaLinksDB; metabolite binding; score 322